MIBiG BGC0003210: Clavusporin A, Clavusporin B

Organism: Streptomyces clavuligerus (NCBI taxon 1901)
Biosynthetic class: ribosomal, RiPP (RiPP type Other; peptidases mpcP; precursor peptide SCLAV_p1133)
Locus: CM000914.1, positions 1235375-1242000. Evidence linking the locus to the compound: In vitro expression [doi:10.1038/s41589-025-01882-8]; Heterologous expression [doi:10.1038/s41589-025-01882-8]; Knock-out studies [doi:10.1038/s41589-025-01882-8]
Annotation: completeness complete, quality questionable.

Compounds
- Clavusporin A: C73H125N17O17, 1511.9439 Da; SMILES N[C@@](CCCCN)(C(N1[C@@](C(C)(C)CC1)(C(N[C@@](CO)(C(N[C@@](C(C)(C)C)(C(NCC(N[C@@](C(CC)(C)C)(C(N[C@@]([C@](O)(C)[H])(C(N[C@@](C(CC)(C)C)(C(N[C@@]([C@](O)(C)[H])(C(N[C@@](C(C)C)(C(N2[C@@](C(C)(C)CC2)(C(N[C@@](Cc(ccc)c)(C(N[C@@](CCCNC(N)=N)(C(O)=O)[H])=O)[H])=O)[H])=O)[H])=O)[H])=O)[H])=O)[H])=O)[H])=O)=O)[H])=O)[H])=O)[H])=O)[H]; structure evidence: NMR [doi:10.1038/s41589-025-01882-8]; MS/MS [doi:10.1038/s41589-025-01882-8]; Mass spectrometry [doi:10.1038/s41589-025-01882-8]
- Clavusporin B: C74H127N27O17, 1525.9600 Da; SMILES N[C@@](CCCCN)(C(N1[C@@](C(C)(C)CC1)(C(N[C@@](CO)(C(N[C@@](C(C)(C)C)(C(NCC(N[C@@](C(CC)(C)C)(C(N[C@@](C(O)(C)C)(C(N[C@@](C(CC)(C)C)(C(N[C@@]([C@](O)(C)[H])(C(N[C@@](C(C)C)(C(N2[C@@](C(C)(C)CC2)(C(N[C@@](Cc3ccccc3)(C(N[C@@](CCCNC(N)=N)(C(O)=O)[H])=O)[H])=O)[H])=O)[H])=O)[H])=O)[H])=O)[H])=O)[H])=O)=O)[H])=O)[H])=O)[H])=O)[H]; structure evidence: NMR [doi:10.1038/s41589-025-01882-8]; MS/MS [doi:10.1038/s41589-025-01882-8]; Mass spectrometry [doi:10.1038/s41589-025-01882-8]

Enzyme order: mcpB+mcpC->mpcP => Clavusporin A, mcpP only cleaves off the leader peptide. An additional step is necessary for cleavage of the follower.; Clavusporin B, mcpP only cleaves off the leader peptide. An additional step is necessary for cleavage of the follower. [doi:10.1038/s41589-025-01882-8]

Annotated genes
- mpcB (EFG04618.1): B12-dependent radical SAM
- mpcC (EFG04617.1): DUF5825
- mpcP (EFG04620.1): S9 Peptidase
- mpcA (EFG04619.1): Precursor Peptide

References: doi:10.1038/s41589-025-01882-8